MNXR132098: inositol 2-dehydrogenase

Reaction: NADH (MNXM10) + Unknown (MNXM1104963) = (2-Naphthyl)methyl-myo-inositol (MNXM165268) + NAD(+) (MNXM8)
Not balanced or not checked.
Compounds:
- NADH (MNXM10; chebi:57945), C21H27N7O14P2, charge -2, SMILES NC(=O)C1=CN([C@@H]2O[C@H](COP(=O)([O-])OP(=O)([O-])OC[C@H]3O[C@@H](N4C=NC5=C4N=CN=C5N)[C@H](O)[C@@H]3O)[C@@H](O)[C@H]2O)C=CC1
- Unknown (MNXM1104963; sabiorkM:7)
- (2-Naphthyl)methyl-myo-inositol (MNXM165268; sabiorkM:28909)
- NAD(+) (MNXM8; chebi:57540), C21H26N7O14P2, charge -1, SMILES NC(=O)C1=CC=C[N+]([C@@H]2O[C@H](COP(=O)([O-])OP(=O)([O-])OC[C@H]3O[C@@H](N4C=NC5=C4N=CN=C5N)[C@H](O)[C@@H]3O)[C@@H](O)[C@H]2O)=C1
EC numbers: 1.1.1.18 (inositol 2-dehydrogenase)

The same reaction in each source database:
- SABIO-RK 13516: NAD+ + (2-Naphthyl)methyl-myo-inositol = Unknown + NADH + H+
